Hecht’s synthesis of HDMAPP and isotopomers from the vinyloxirane
Synthetic Routes to Methylerythritol Phosphate Pathway Intermediates and Downstream Isoprenoids. Sarah K Jarchow-Choy, et al. Curr Org Chem. 2014 Apr;18(8):1050-1072. PMC4082188, F22
